Reaction: 2 L-homocysteine + glutathione disulfide = 2 glutathione + L,L-homocystine
Mass and charge balanced.

The same reaction in each source database:
- BiGG: Oxidized glutathione + 2 L-Homocysteine = 2 Reduced glutathione + L-Homocystine
- KEGG: Homocystine + 2 Glutathione <=> Glutathione disulfide + 2 Homocysteine
- KEGG: L-Homocystine + 2 Glutathione <=> 2 L-Homocysteine + Glutathione disulfide
- MetaCyc: L,L-homocystine + 2 glutathione = glutathione disulfide + 2 L-homocysteine
- Rhea: L,L-homocystine + 2 glutathione = 2 L-homocysteine + glutathione disulfide
- ModelSEED: 2 GSH + Homocystine = Oxidized glutathione + 2 Homocysteine
- VMH: 2 Reduced glutathione + L-Homocystine => 2 L-homocysteine + Oxidized glutathione

Names: Formation of Homocystine; glutathione:homocystine oxidoreductase; Glutathione:homocystine oxidoreductase; R01110; glutathione-homocystine transhydrogenase; R01292; glutathione--homocystine transhydrogenase
EC numbers: 1.8.4.1 (glutathione--homocystine transhydrogenase)
Source identifiers: BiGG LHCYSTIN, KEGG R01110, KEGG R01292, MetaCyc 1.8.4.1-RXN, Rhea 11464, ModelSEED rxn00956, ModelSEED rxn15168, ModelSEED rxn39282, VMH LHCYSTIN
MetaNetX MNXR106829
